MNXR120081: reaction in the MetaNetX namespace

Reaction: 2 a [DsrE3A thiosulfate-carrier protein]-L-cysteine + tetrathionate + Acceptor = 2 a [DsrE3A thiosulfate-carrier protein]-L-cysteine-S-thiosulfonate + a reduced two electron carrier
Not balanced or not checked.
Compounds:
- a [DsrE3A thiosulfate-carrier protein]-L-cysteine (MNXM147935; metacycM:DsrE3A-L-cysteine), C3H5NOS*2, charge 0, SMILES [*]N[C@@H](CS)C([*])=O
- tetrathionate (MNXM1781; chebi:15226), O6S4, charge -2, SMILES O=S(=O)([O-])SSS(=O)(=O)[O-]
- Acceptor (MNXM8975; keggC:C00028)
- a [DsrE3A thiosulfate-carrier protein]-L-cysteine-S-thiosulfonate (MNXM147936; metacycM:DsrE3A-L-cysteine-S-thiosulfonates), C3H4NO4S3*2, charge -1, SMILES [*]N[C@@H](CSSS(=O)(=O)[O-])C([*])=O
- a reduced two electron carrier (MNXM36; metacycM:Donor-H2), H4*, charge 0, SMILES [H][*]([H])([H])[H]
EC numbers: 2.8.1

The same reaction in each source database:
- MetaCyc RXN-16432: 2 a [DsrE3A thiosulfate-carrier protein]-L-cysteine + tetrathionate + an oxidized electron carrier => 2 a [DsrE3A thiosulfate-carrier protein]-L-cysteine-S-thiosulfonate + a reduced two electron carrier
